estra-1,5(10)-diene-3,4,17-trione (Homo sapiens): relations recorded in Recon X
These relations were computed from reaction records, so a cited paper may support only one of the underlying steps.

estra-1,5(10)-diene-3,4,17-trione reacts with glutathionate(1-) [PMID 9380738, 12119004].